Text mining of the figure suggests these Homo sapiens genes: ACSL4, STEAP3, NCOA4, LPCAT3, SLC7A11, GCH1, GPX4

Caption: The Core Molecular Regulatory Network of Ferroptosis. This figure systematically illustrates the molecular regulatory mechanisms of ferroptosis, the core of which is a dynamic balance between pro-ferroptotic and anti-ferroptotic systems. The pro-ferroptotic pathway primarily involves two processes: (1) iron metabolism imbalance, where cells increase iron uptake via TFR1 and release stored iron through NCOA4-mediated ferritinophagy, leading to the expansion of the labile iron pool (LIP) and subsequent generation of reactive oxygen species (ROS) via the Fenton reaction; and (2) lipid peroxidation, where polyunsaturated fatty acid phospholipids (PUFA-PLs), synthesized by ACSL4 and LPCAT3, are oxidized by ALOXs or ROS into phospholipid hydroperoxides (PLOOH), ultimately causing cell membrane rupture. In contrast, the anti-ferroptotic pathway comprises three main defense systems: (1) the GPX4-centered pathway, which utilizes glutathione (GSH) to reduce PLOOH to non-toxic substances; (2) the GPX4-independent FSP1/CoQ10/BH4 pathway, which traps lipid radicals; and (3) the upstream master regulator Nrf2, which activates multiple anti-ferroptotic genes to build a systemic defense
Paper: Sex hormone-specific regulation of ferroptosis in vascular cells in atherosclerosis: molecular mechanisms and targeted strategies. Keying Yu, et al. Front Physiol. 2025;16(NA). PMC12521230, F1
Pathway figure: Core Molecular Regulatory Network of Ferroptosis
